SHARP-CtBP complex

Organism: Homo sapiens

Subunits:
C-terminal-binding protein 1 (CTBP1, UniProt Q13363), EC 1.1.1.-. Involved in controlling the equilibrium between tubular and stacked structures in the Golgi complex. Functions in brown adipose tissue (BAT) differentiation. Corepressor targeting diverse transcription regulators such as GLIS2. Has dehydrogenase activity
C-terminal-binding protein 2 (CTBP2, UniProt P56545). Corepressor targeting diverse transcription regulators. Functions in brown adipose tissue (BAT) differentiation (By similarity).
Msx2-interacting protein (SPEN, UniProt Q96T58). May serve as a nuclear matrix platform that organizes and integrates transcriptional responses. In osteoblasts, supports transcription activation: synergizes with RUNX2 to enhance FGFR2-mediated activation of the osteocalcin FGF-responsive element (OCFRE) (By similarity). Has also been shown to be an essential corepressor protein, which probably regulates different key pathways such as the Notch pathway. Negative regulator of the Notch pathway via its interaction with RBPSUH, which prevents the association between NOTCH1 and RBPSUH, and therefore suppresses the transactivation activity of Notch signaling. Blocks the differentiation of precursor B-cells into marginal zone B-cells. Probably represses transcription via the recruitment of large complexes containing histone deacetylase proteins. May bind both to DNA and RNA.